Organism: Homo sapiens

Complexes listed under this subunit:
1. [this subunit] x3 [PDB; PDB:2ag9, PDB:1pu5, PDB:1g13, PDB:1tjj, PDB:2ag4, PDB:2ag2]

Subunit: GM2A